Candidate Homo sapiens genes, from OCR of the figure and alias matching: YWHAE, KRAS, HSP90AB1, RELA, CDC42, HRAS, RHOA, ERH, FN1, RAC1, PPP2CB, GSK3B, SHC1, PPP2CA, CBL, SNW1, NUMB, TGFBR1, RBPJ, HDAC1, EP300, RAN, EZH2, DAXX, RPA2, RPA1, RB1, RFC4, RFC1

Caption: Functional interactions network analysis of co-occurring mutations in pre-NAC samples. (A) A network of 246 nodes were obtained starting from co-occurred mutated genes (highlighted in red) using Biogrid protein-protein interaction data. (B) Most representative targeted signaling pathway (represented in violet) were obtained from Gene Ontology (GO) and Kyoto Encyclopedia of Genes and Genomes (KEGG) databases.
Paper: Targeted-Gene Sequencing to Catch Triple Negative Breast Cancer Heterogeneity before and after Neoadjuvant Chemotherapy. Serena Di Cosimo, et al. Cancers (Basel). 2019 Nov;11(11):1753. PMC6895966, F4
Pathway figure: Functional interactions network analysis of co-occurring mutations in pre-NAC samples
